MFN1: pathway-derived functional interactions
Reactome functional interaction network. Organism: Homo sapiens.

- MFN1 is functionally linked, without direction, to [same complex, shared input] ATG12, ATG5, ATG9A, MAP1LC3A, MAP1LC3B, OPTN, RHOT2, SQSTM1, TBK1.